USP28 (ubiquitin specific peptidase 28)
Signalling relations curated in SPIKE. Organism: Homo sapiens.

- Upstream: ATM activates (+) USP28 by phosphorylation [Zhang 2006, PMID 16901786]
- Upstream: ATR regulates (effect not stated) USP28 by phosphorylation. QIN [Mu 2007, PMID 17478428]
- Downstream: USP28 activates (+) CLSPN by deubiqitination. It was not shown in vivo that the deubiqitination potntial of usp28 is involved, but it seems likely that this is the case [Zhang 2006, PMID 16901786]
- Downstream: USP28 inhibits (-) the regulation of MYC by FBXW7 by physical interaction, acting on FBXW7 [Albihn 2010, PMID 20399964]
- Downstream: USP28 inhibits (-) the regulation of CLSPN by APC/C-FZR1 by deubiqitination, acting on CLSPN [Bassermann 2009, PMID 19680264]
- Downstream: USP28 inhibits (-) the regulation of MYC by SCF by physical interaction, acting on SKP1 [Popov 2007, PMID 17873522]
- Interacts with: MDC1 (IP) [PMID 16901786]; CLSPN (IP) [PMID 16901786]; TP53BP1 (IP) [PMID 16901786]